Organism: Rickettsia bellii (strain RML369-C)

Member: Aconitate hydratase A, gene acnA (RBE_0098), UniProt Q1RKD5, EC 4.2.1.3, 4.2.1.99
  citrate = D-threo-isocitrate [RHEA:10336]
  (2S,3R)-3-hydroxybutane-1,2,3-tricarboxylate = 2-methyl-cis-aconitate + H2O [RHEA:17941]
  Cofactors: [4Fe-4S] cluster
  Evidence for the pathway: by similarity

Pathway: propanoate degradation (organic acid metabolism) in Rickettsia bellii (strain RML369-C).
